Text mining of the figure suggests these Homo sapiens genes: PDK1, AKT1, AKT2

Caption: Model for regulation of insulin pathway phenotypes by AKT-1 and PDK-1 activation. Activated signaling components in the absence of AKT-1 signaling in age-1(mg109) mutant background. See text for details.
Paper: Activated AKT/PKB signaling in C. elegans uncouples temporally distinct outputs of DAF-2/insulin-like signaling. Minaxi S Gami, et al. BMC Dev Biol. 2006;6:45-45. PMC1609106, F8
Pathway figure: Regulation of insulin pathway phenotypes by AKT-1 and PDK-1 activation
